7alpha-Hydroxypregnenolone (cpd18021) in ModelSEED biochemistry

formula C21H32O3, charge 0; SMILES CC(=O)[C@H]1CC[C@H]2[C@@H]3[C@H](O)C=C4C[C@@H](O)CC[C@]4(C)[C@H]3CC[C@]12C; InChIKey UEWNVBNIVGLQPG-XXHSLLPRSA-N

Synonyms: (3beta,7alpha)-3,7-dihydroxypregn-5-en-20-one; 3beta,7alpha-Dihydroxy-5-pregnen-20-one; 3beta,7alpha-dihydroxypregn-5-en-20-one

KEGG C18038; ChEBI 81467

Formed in:
- NADPH + O2 + H+ + Pregnenolone => H2O + NADP + 7alpha-Hydroxypregnenolone (rxn14164, EC 1.14.13.100)
- O2 + Pregnenolone + reduced [NADPH--hemoprotein reductase] <=> H2O + H+ + 7alpha-Hydroxypregnenolone + oxidized [NADPH--hemoprotein reductase] (rxn52230)